Drug: Unseiin extract (JP19)
KEGG drug D06920
Also called: Unseiin

## Properties
* Component: Rehmannia root, Peony root, Cnidium rhizome, Japanese angelica root, Scutellaria root, Phellodendron bark, Coptis rhizome, Gardenia fruit

## Efficacy
* Antipyretic, Emmenagogue, Sedative

## Classification
* Therapeutic category of drugs in Japan > 5  Crude drugs and Chinese medicine formulations > 52  Traditional Chinese medicines > 520  Traditional Chinese medicines > 5200  Traditional Chinese medicines
* Classification of Japanese OTC drugs > Kampo preparations > 78 Kampo formulas (210 formulas)
* Risk category of Japanese OTC drugs > Second-class OTC drugs > TCM formulas > Unseiin
* Traditional Chinese Medicine in Japan > Formulas > Formulas for clearing heat > Formulas for clearing heat
* Traditional Chinese Medicine in Japan > Formulas > Formulas for replenishing Ying > Formulas for replenishing Ying
* Drugs listed in the Japanese Pharmacopoeia > Crude drugs

## Comment
* Therapeutic category: 5200
* Product: D06920<JP>

## Cross-references
* PubChem: 51091262
